SynGO synapse annotation of Rpl27
GO-CAM causal activity model. Organism: Mus musculus.
Rationale: 18/5/2018 Pim rule: NAS_CPLX_1 rationale: Ribosomes are present in the axonal compartment (Fig.1, RL22 used as marker protein using the RiboTag mouse line; electron and fluorescence microscopy) and protein translation is shown to occur in this compartment (PMID:27321671). RL27 is a generally accepted constituent of the ribosome. No functions of RL27 are known independent from the ribosomal complex. Inference to term "ribosome (GO:0005840)" part_of "presynapse (GO:0098793)" is trivial. C_ref CC: SynGO ID #1681 ("presynaptic ribosome") P_inf CC: SynGO ID #3161 P_inf CC additional: - Bayes et al.(2012), PMID:23071613, TableS1, prep:psd - Collins et al.(2006), PMID:16635246, consensus, prep:psd - Distler et al.(2014), PMID:25211037, Table S1, prep:synapse Complex membership: RL27 protein is a fixed member of the 60S ribosomal subunit complex. - Shown in crystal structure (PMID:28138070, see Fig.1, name: el27) - GO annotations to "structural constituent of ribosome (GO:0003735)" (ISO and IEA). Experimental description: "In-depth protein profiling of the postsynaptic density from mouse hippocampus using data-independent acquisition proteomics."
Gene products: Rpl27

Annotated activities:
1. activity of Rpl27 [author statement without traceable support: PMID 25211037]
   occurs in: ribosome (part of presynapse) [PMID 25211037]